Type: chemical
Organism: Homo sapiens

Targets:
1. [this chemical] down-regulates ATM by chemical inhibition. Other

Regulator: KU-60019
Identifier: CID:15953870